NABP2: pathway-derived functional interactions
Reactome functional interaction network. Organism: Homo sapiens.

- NABP2 is acted on by [activation] PCF11, SSU72, SUPT4H1, SUPT5H.
- NABP2 is acted on by [catalysis, same complex, shared input] CCNK, CCNT1, CCNT2, CDK7, CDK9, GTF2A1, GTF2A2, GTF2B, GTF2E1, GTF2E2, GTF2F1, GTF2F2, POLR2A, POLR2B, POLR2C, POLR2D, POLR2E, POLR2F, POLR2G, POLR2H, POLR2I, POLR2J, POLR2K, POLR2L, POU2F1, POU2F2, RPAP2, RPRD1A, RPRD1B, RPRD2, SNAPC1, SNAPC2, SNAPC3, SNAPC4, SNAPC5, SP1, TAF11, TAF13, TAF5, TAF6, TAF8, TAF9, TBP, ZNF143.
- NABP2 is functionally linked, without direction, to [same complex, shared input] ELL, ELL2, ELL3, ICE1, ICE2, NCBP1, NCBP2, PHAX, SRRT, ZC3H8.
- NABP2 is functionally linked, without direction, to [same complex] INTS1, INTS10, INTS11, INTS12, INTS13, INTS14, INTS2, INTS3, INTS4, INTS5, INTS6, INTS7, INTS8, INTS9.